Curated chemical-gene interactions, Comparative Toxicogenomics Database
Organism: Mus musculus

Interactions in context:
- GRIN2D protein affects the susceptibility to the compound (PMID 19911010)

Compound: Phenanthrenes (MeSH D010616)
